Curated chemical-gene interactions, Comparative Toxicogenomics Database
Organism: Canis lupus familiaris

The compound results in increased expression of mRNA:
- ABCB1 (PMID 22620706)

The compound results in increased expression of protein:
- ABCB1 (PMID 22620706)

The compound results in increased activity of protein:
- NR1I2 (PMID 27732639)

Effects on cell and tissue processes:
- the compound results in increased xenobiotic transport, in Intestines (PMID 22620706)
- [the compound results in increased xenobiotic transport] which results in decreased abundance of Prednisolone, in Plasma (PMID 22620706)

Compound: Rifampin (MeSH D012293)
